Organism: Brassica napus (Rape)

Sub-pathway: lanosterol from farnesyl diphosphate
Step 2 of 3: Squalene monooxygenase 1,1, gene SQP1,1, UniProt O65727, EC 1.14.14.17
  squalene + reduced [NADPH--hemoprotein reductase] + O2 = (S)-2,3-epoxysqualene + oxidized [NADPH--hemoprotein reductase] + H2O + H(+) [RHEA:25282]
  Cofactors: FAD
  Location: Membrane; Multi-pass membrane protein
Step 2 of 3: Squalene monooxygenase 1,2, gene SQP1,2, UniProt O65726, EC 1.14.14.17
  squalene + reduced [NADPH--hemoprotein reductase] + O2 = (S)-2,3-epoxysqualene + oxidized [NADPH--hemoprotein reductase] + H2O + H(+) [RHEA:25282]
  Cofactors: FAD
  Location: Membrane; Multi-pass membrane protein

Pathway: lanosterol biosynthesis (terpene metabolism) in Brassica napus (Rape).
